Organism: Homo sapiens
Source: CORUM
Cell line: MDCK cells, epithelium
Purification: pull down
Reference: PMID 11865057

Subunits (2):
- CASK (calcium/calmodulin dependent serine protein kinase): Peripheral plasma membrane protein CASK
- DLG1 (discs large MAGUK scaffold protein 1): Disks large homolog 1

Complex: LIN2-SAP97 complex
Association of SAP97 with LIN-2/CASK is crucial for lateral localization of SAP97 in MDCK cells.
Functions: intracellular protein transport; axis specification; protein transport; epithelial cell differentiation; anisotropic cell growth
